mesulergine
Mus musculus, Comparative Toxicogenomics Database, MeSH C031649

Mesulergine binds to protein:
- Htr2b (PMID 11930908)

Interactions in context:
- Fluoxetine promotes the reaction [mesulergine binds to HTR2B protein] (PMID 11930908)
